An enzyme

Reaction:
  3-oxopropanoate + CoA + NAD(P)+ = acetyl-CoA + CO2 + NAD(P)H

Reactions in KEGG:
  3-Oxopropanoate + CoA + NAD+ <=> Acetyl-CoA + CO2 + NADH + H+ (R00705)
  3-Oxopropanoate + CoA + NADP+ <=> Acetyl-CoA + CO2 + NADPH + H+ (R00706)

Substrates:
  3-oxopropanoate; CoA; NAD+; NADP+

Products:
  acetyl-CoA; CO2; NADH; NADPH

Pathways:
  beta-Alanine metabolism (map00410)
  Inositol phosphate metabolism (map00562)
  Propanoate metabolism (map00640)
  Metabolic pathways (map01100)
  Microbial metabolism in diverse environments (map01120)

This enzyme is malonate-semialdehyde dehydrogenase (acetylating).
EC 1.2.1.18
Class: Oxidoreductases > Acting on the aldehyde or oxo group of donors > With NAD+ or NADP+ as acceptor
Systematic name: 3-oxopropanoate:NAD(P)+ oxidoreductase (decarboxylating, CoA-acetylating)
Also called: malonic semialdehyde oxidative decarboxylase

Orthologs:
  malonate-semialdehyde dehydrogenase (acetylating) / methylmalonate-semialdehyde dehydrogenase (mmsA, iolA, K00140): human ALDH6A1; Arabidopsis ALDH6B2

History:
  EC 1.2.1.18 created 1965
